Curated chemical-gene interactions, Comparative Toxicogenomics Database
Organism: Rattus norvegicus

Interactions in context:
- the compound binds to and results in decreased activity of CHRM1 protein (PMID 19407080)

Compound: N-(3-oxo-3-(4-(pyridin-4-yl)piperazin-1-yl)propyl)benzo(c)(1,2,5)thiadiazole-4-sulfonamide (MeSH C542801)
